Pathway figure: Disentangling Mitochondria in Alzheimer’s Disease
Paper: Disentangling Mitochondria in Alzheimer’s Disease. Ashu Johri. Int J Mol Sci. 2021 Nov;22(21):11520. PMC8583788, F2
Automatic matches of the figure's words to Homo sapiens gene names (unchecked): PPARA, NRF1, TFAM, SIRT1, SIRT3, IDE
Automatic matches of the figure's words to Mus musculus gene names (unchecked): Ppara, Nrf1, Tfam, mic, Sirt1, Sirt3, 106821731, Ide, Os

Caption: Schematic representation of various factors and processes involved in the mechanism of neuroprotection in AD. Various therapeutic approaches and physiologic and extracellular signals are shown in boxes 1 and 2 that induce the activity of AMPK and Sirt1, respectively. Downstream changes are reflected in expression of PGC-1α, NRF1, NRF2, Tfam, Sirt3, etc. IDE-Met(1) metabolizes mitochondrial Aβ and is regulated by the PGC-1α-NRF1 pathway. As a result of the activation of the AMPK-PGC-1α-NRF1-Sirtuins cascade, mitochondrial biogenesis, autophagy, Aβ degradation, and metabolic regulation are induced, and oxidative stress is reduced. A direct delivery of therapeutic molecules is now achievable, owing to the nano-carriers and mitochondria-targeted antioxidants. All of these approaches have shown success in various clinical and preclinical studies and hold promise for the future.
